A pathway in Homo sapiens.

How the pathway is wired:
- LacCer => GA2 (catalysed by B4GALNT1; Rhea 47565; EC:2.4.1.92)
- LacCer => GM3 (catalysed by ST3GAL5; Rhea 18418; EC:2.4.3.9)
- GA2 => GM2a
- GA2 => LacCer (Rhea 48453)
- GA2 => GA1/ Asialo-GM1 (catalysed by B3GALT4; Rhea 41961; EC:2.4.1.62; PMID 9582303)
- GA1/ Asialo-GM1 => GM1b (catalysed by (ST3GAL2, ST3GAL1, ST3GAL4); Rhea 47561; EC:2.4.3.2)
- GM1b => GD1c (catalysed by (ST8SIA1, ST8SIA5); Rhea 47577)
- GM3 => LacCer (catalysed by (NEU4, NEU3); Rhea 47901; EC:3.2.1.18)
- GM3 => GM2 (catalysed by B4GALNT1; Rhea 12589; EC:2.4.1.92)
- GM3 => GD3 (catalysed by ST8SIA6; Rhea 48289)
- GM2 => GM3 (catalysed by (HEXB, HEXA); Rhea 47941; EC:3.2.1.52)
- GM2 => GM1 (catalysed by B3GALT4; Rhea 16774; EC:2.4.1.62)
- GM1 => GD1a (catalysed by (ST3GAL2, ST3GAL1, ST3GAL4); Rhea 18022; EC:2.4.3.2)
- GD1a => GT1a (catalysed by (ST8SIA1, ST8SIA5); Rhea 41769)
- GD3 => GM3 (catalysed by (NEU4, NEU3); Rhea 48125; EC:3.2.1.18)
- GD3 => GD2 (catalysed by B4GALNT1; Rhea 43273; EC:2.4.1.92)
- GD3 => GT3 (catalysed by (ST8SIA1, ST8SIA5); Rhea 41765; PMID 8631981)
- GD2 => GD1b (catalysed by B3GALT4; Rhea 47569; EC:2.4.1.62)
- GD1b => GT1b (catalysed by ST3GAL2; Rhea 47573; EC:2.4.3.4)
- GT1b => GD1b (Rhea 47861)
- GT1b => GQ1b (catalysed by (ST8SIA1, ST8SIA5); Rhea 41773)
- GQ1b => GT1b (Rhea 48157)
- GT3 => GT2 (catalysed by B4GALNT1; Rhea 47581; EC:2.4.1.92)
- GT2 => GT1c (Rhea 47585)
- GT1c => GQ1c (catalysed by ST3GAL4; Rhea 47589; EC:2.4.3.2)
- GQ1c => GT1c (Rhea 48533)
- GQ1c => GP1c (catalysed by ST8SIA5; Rhea 47593)
- GP1c => GQ1c (Rhea 48529)

Members (13): HEXB, HEXA, ST8SIA1, ST8SIA6, B3GALT4, ST3GAL2, ST8SIA5, ST3GAL4, B4GALNT1, NEU4, NEU3, ST3GAL5, ST3GAL1

Compounds: GD3, GM2, GA2, GP1c, GQ1b, GT1c, GM1b, GM3, GT2, GT1a, GM1, GD1c, GQ1c, GD1a, GD2, GM2a, GA1/ Asialo-GM1, GT3, LacCer, GD1b, GT1b

This is the pathway: Ganglio series sphingolipid metabolism
Homo sapiens pathway, WikiPathways WP5299
Classified as: ganglioside metabolic pathway; lipid metabolic pathway; sphingolipid metabolic pathway

Ganglio- series of glycosphingolipids, biosynthesis

Literature for components:
- NEU4: PMID 15847605
References:
- Amado M et al. (1998) A family of human beta3-galactosyltransferases. Characterization of four members of a UDP-galactose:beta-N-acetyl-glucosamine/beta-nacetyl-galactosamine beta-1,3-galactosyltransferase family. J Biol Chem. PMID 9582303
- Inokuchi, J-I et al. (2014) Map 3: Biosynthetic Pathways of Glycosphingolipids https://doi.org/10.1007/978-4-431-54240-7_162. DOI 10.1007/978-4-431-54240-7_162
- Yamaguchi K et al. (2005) Evidence for mitochondrial localization of a novel human sialidase (NEU4). Biochem J. PMID 15847605
- Yamashiro S et al. (1995) Substrate specificity of beta 1,4-N-acetylgalactosaminyltransferase in vitro and in cDNA-transfected cells. GM2/GD2 synthase efficiently generates asialo-GM2 in certain cells. J Biol Chem. PMID 7890749
- Merril AH Jr (2005) SphinGOMAP--a web-based biosynthetic pathway map of sphingolipids and glycosphingolipids. Glycobiology. PMID 15938018
- Nakayama J et al. (1996) Expression cloning of a human GT3 synthase. GD3 AND GT3 are synthesized by a single enzyme. J Biol Chem. PMID 8631981